2,4-diaminobutyric acid
Mus musculus, Comparative Toxicogenomics Database, MeSH C005959

Effects on cell and tissue processes:
- [aristolochic acid I affects carboxylic acid metabolic process] which results in increased abundance of 2,4-diaminobutyric acid, in Serum (PMID 39098565)
- 2,4-diaminobutyric acid results in increased negative regulation of cell population proliferation, in Motor Neurons, Hybrid Cells (PMID 31029734)
- [2,4-diaminobutyric acid results in increased susceptibility to [N-(2-aminoethyl)glycine co-treated with Amino Acids analog]] which results in increased negative regulation of cell population proliferation, in Motor Neurons, Hybrid Cells (PMID 31029734)
- [2,4-diaminobutyric acid results in increased susceptibility to N-(2-aminoethyl)glycine] which results in increased negative regulation of cell population proliferation, in Motor Neurons, Hybrid Cells (PMID 31029734)
- [Amino Acids analog results in increased susceptibility to [2,4-diaminobutyric acid co-treated with N-(2-aminoethyl)glycine]] which results in increased negative regulation of cell population proliferation, in Motor Neurons, Hybrid Cells (PMID 31029734)
- [N-(2-aminoethyl)glycine results in increased susceptibility to [2,4-diaminobutyric acid co-treated with Amino Acids analog]] which results in increased negative regulation of cell population proliferation, in Motor Neurons, Hybrid Cells (PMID 31029734)
- [N-(2-aminoethyl)glycine results in increased susceptibility to 2,4-diaminobutyric acid] which results in increased negative regulation of cell population proliferation, in Motor Neurons, Hybrid Cells (PMID 31029734)
- 2,4-diaminobutyric acid results in increased positive regulation of cell death, in Motor Neurons, Hybrid Cells (PMID 31029734)
- 2,4-diaminobutyric acid results in increased positive regulation of cysteine-type endopeptidase activity involved in execution phase of apoptosis, in Motor Neurons, Hybrid Cells (PMID 31029734)
- [2,4-diaminobutyric acid results in increased susceptibility to [N-(2-aminoethyl)glycine co-treated with Amino Acids analog]] which results in increased positive regulation of cysteine-type endopeptidase activity involved in execution phase of apoptosis, in Motor Neurons, Hybrid Cells (PMID 31029734)
- [2,4-diaminobutyric acid results in increased susceptibility to N-(2-aminoethyl)glycine] which results in increased positive regulation of cysteine-type endopeptidase activity involved in execution phase of apoptosis, in Motor Neurons, Hybrid Cells (PMID 31029734)
- [Amino Acids analog results in increased susceptibility to [2,4-diaminobutyric acid co-treated with N-(2-aminoethyl)glycine]] which results in increased positive regulation of cysteine-type endopeptidase activity involved in execution phase of apoptosis, in Motor Neurons, Hybrid Cells (PMID 31029734)
- [N-(2-aminoethyl)glycine results in increased susceptibility to [2,4-diaminobutyric acid co-treated with Amino Acids analog]] which results in increased positive regulation of cysteine-type endopeptidase activity involved in execution phase of apoptosis, in Motor Neurons, Hybrid Cells (PMID 31029734)
- [N-(2-aminoethyl)glycine results in increased susceptibility to 2,4-diaminobutyric acid] which results in increased positive regulation of cysteine-type endopeptidase activity involved in execution phase of apoptosis, in Motor Neurons, Hybrid Cells (PMID 31029734)
- 2,4-diaminobutyric acid results in increased positive regulation of neuron death, in Cerebral Cortex, Neurons, Neuroglia, Cells, Cultured (PMID 32585217)
- Memantine inhibits the reaction [2,4-diaminobutyric acid results in increased positive regulation of neuron death], in Cerebral Cortex, Neurons, Neuroglia, Cells, Cultured (PMID 32585217)
